Pathway: isopentenyl diphosphate biosynthesis via DXP pathway
Organism: Prochlorococcus marinus (strain MIT 9515)

Class: Isoprenoid biosynthesis

Sub-pathway: isopentenyl diphosphate from 1-deoxy-D-xylulose 5-phosphate
Step 1 of 6: 1-deoxy-D-xylulose 5-phosphate reductoisomerase, gene dxr (P9515_13061), UniProt A2BXK2, EC 1.1.1.267
  1-deoxy-D-xylulose 5-phosphate + NADPH + H(+) => 2-C-methyl-D-erythritol 4-phosphate + NADP(+) [RHEA:13717]
  Cofactors: Mg(2+), Mn(2+)
  Function: Catalyzes the NADPH-dependent rearrangement and reduction of 1-deoxy-D-xylulose-5-phosphate (DXP) to 2-C-methyl-D-erythritol 4-phosphate (MEP).
  Evidence for the pathway: by sequence model
Step 2 of 6: 2-C-methyl-D-erythritol 4-phosphate cytidylyltransferase, gene ispD (P9515_05171), UniProt A2BVB5, EC 2.7.7.60
  2-C-methyl-D-erythritol 4-phosphate + CTP + H(+) = 4-CDP-2-C-methyl-D-erythritol + diphosphate [RHEA:13429]
  Evidence for the pathway: by sequence model
Step 3 of 6: 4-diphosphocytidyl-2-C-methyl-D-erythritol kinase, gene ispE (P9515_10151), UniProt A2BWR1, EC 2.7.1.148
  4-CDP-2-C-methyl-D-erythritol + ATP = 4-CDP-2-C-methyl-D-erythritol 2-phosphate + ADP + H(+) [RHEA:18437]
  Function: Catalyzes the phosphorylation of the position 2 hydroxy group of 4-diphosphocytidyl-2C-methyl-D-erythritol.
  Evidence for the pathway: by sequence model
Step 6 of 6: 4-hydroxy-3-methylbut-2-enyl diphosphate reductase, gene ispH (P9515_02971), UniProt A2BUP5, EC 1.17.7.4
  isopentenyl diphosphate + 2 oxidized [2Fe-2S]-[ferredoxin] + H2O = (2E)-4-hydroxy-3-methylbut-2-enyl diphosphate + 2 reduced [2Fe-2S]-[ferredoxin] + 2 H(+) [RHEA:24488]
  dimethylallyl diphosphate + 2 oxidized [2Fe-2S]-[ferredoxin] + H2O = (2E)-4-hydroxy-3-methylbut-2-enyl diphosphate + 2 reduced [2Fe-2S]-[ferredoxin] + 2 H(+) [RHEA:24825]
  Cofactors: [4Fe-4S] cluster
  Evidence for the pathway: by sequence model
